Blosozumab Drug Metabolism (SMP0129062)

Organism: Homo sapiens
Category: Metabolite Pathway / Metabolic

Compounds and other labels in the diagram:
Amino acids; Protein